Organism: Escherichia coli K-12 MG1655
EC: 2.7.6.1
Location: Cytoplasm
General function: Involved in magnesium ion binding
Specific function: ATP + D-ribose 5-phosphate = AMP + 5-phospho- alpha-D-ribose 1-diphosphate

Metabolites
Adenosine monophosphate; Adenosine triphosphate; D-Ribose-5-phosphate; Hydrogen ion; Phosphoribosyl pyrophosphate

Gene Ontology
Function: binding; catalytic activity; cation binding; diphosphotransferase activity; ion binding; magnesium ion binding; metal ion binding; ribose phosphate diphosphokinase activity; transferase activity; transferase activity, transferring phosphorus-containing groups
Process: biosynthetic process; cellular biosynthetic process; cellular nitrogen compound metabolic process; metabolic process; nitrogen compound metabolic process; nucleobase, nucleoside and nucleotide metabolic process; nucleobase, nucleoside, nucleotide and nucleic acid metabolic process; nucleoside metabolic process; nucleoside monophosphate biosynthetic process; nucleoside monophosphate metabolic process; nucleoside phosphate metabolic process; nucleotide biosynthetic process; nucleotide metabolic process; ribonucleoside monophosphate biosynthetic process

References
PMID 9278503, PMID 2542328, PMID 16738553, PMID 3009477, PMID 9298646, PMID 8905232

Protein: Ribose-phosphate pyrophosphokinase (prs, b1207, UniProt P0A717); also called RPPK, Phosphoribosyl pyrophosphate synthase, P-Rib-PP synthase, PRPP synthase